Gene list: KAUFMANN_DIRECT_CHX/DEX+CHX-HYBRIDIZATION_DN
Species: Arabidopsis thaliana
Database: PlantGSEA
Description: Down-differentially expressed genes were also identified from the direct Chx vs. Dex+Chx hybridizations (Table S5 PubmedID:20360106)
Collection: Literature

Genes (43):
- SPL8 (squamosa promoter binding protein-like 8)
- AT1G30080 (Glycosyl hydrolase superfamily protein)
- PIN5 (Auxin efflux carrier family protein)
- AT5G53420 (CCT motif family protein)
- ZF14 (MATE efflux family protein)
- ZFP4 (zinc finger protein 4)
- MYB47 (myb domain protein 47)
- AT1G09812 (multidrug resistance protein)
- 4CL8 (AMP-dependent synthetase and ligase family protein)
- LSH2 (LIGHT-DEPENDENT SHORT HYPOCOTYLS-like protein (DUF640))
- XTH28 (xyloglucan endotransglucosylase/hydrolase 28)
- KNATM (KNOX meinox protein)
- AT4G16750 (Integrase-type DNA-binding superfamily protein)
- MYB117 (myb domain protein 117)
- AT4G36970 (Remorin family protein)
- AT1G28640 (GDSL-like Lipase/Acylhydrolase superfamily protein)
- ABCG8 (ABC-2 type transporter family protein)
- AT5G17980 (C2 calcium/lipid-binding plant phosphoribosyltransferase family protein)
- AT5G47060 (hypothetical protein (DUF581))
- PYL1 (PYR1-like 1)
- RUL1 (Leucine-rich repeat protein kinase family protein)
- LOG8 (Putative lysine decarboxylase family protein)
- SAP (Transducin/WD40 repeat-like superfamily protein)
- XIP1 (Leucine-rich repeat transmembrane protein kinase family protein)
- AT5G23360 (GRAM domain-containing protein / ABA-responsive protein-like protein)
- FD (Basic-leucine zipper (bZIP) transcription factor family protein)
- BAM5 (beta-amylase 5)
- NAC083 (NAC domain containing protein 83)
- AT5G08350 (GRAM domain-containing protein / ABA-responsive protein-like protein)
- RAP2.7 (uncharacterized protein)
- IDD16 (indeterminate(ID)-domain 16)
- AT2G28120 (Major facilitator superfamily protein)
- AT4G21870 (HSP20-like chaperones superfamily protein)
- NRT1.7 (nitrate transporter 1.7)
- AT3G11680 (aluminum activated malate transporter family protein)
- ARAB-1 (GDSL-like Lipase/Acylhydrolase superfamily protein)
- GSR 1 (uncharacterized protein)
- LSH1 (LIGHT-DEPENDENT SHORT HYPOCOTYLS-like protein (DUF640))
- EXPA10 (expansin A10)
- PHV (Homeobox-leucine zipper family protein / lipid-binding START domain-containing protein)
- TFL1 (PEBP (phosphatidylethanolamine-binding protein) family protein)
- RGL1 (RGA-like 1)
- CSLA11 (cellulose synthase like A11)
